Osmoregulated periplasmic glucan (OPG) biosynthesis in Shigella flexneri

Class: Glycan metabolism

Member: Phosphoglycerol transferase I, gene mdoB (SF4390), UniProt Q83IH7, EC 2.7.8.20
  a phosphatidylglycerol + a membrane-derived-oligosaccharide D-glucose = a 1,2-diacyl-sn-glycerol + a membrane-derived-oligosaccharide 6-(glycerophospho)-D-glucose.
  Location: Cell inner membrane; Multi-pass membrane protein
  Evidence for the pathway: by sequence model
Member: Glucans biosynthesis protein C, gene mdoC (SF1043), UniProt P67560, EC 2.1.-.-
  Location: Cell membrane; Multi-pass membrane protein
  Function: Necessary for the succinyl substitution of periplasmic glucans. Could catalyze the transfer of succinyl residues from the cytoplasmic side of the membrane to the nascent glucan backbones on the periplasmic side of the membrane.
  Evidence for the pathway: by sequence model
Member: Glucans biosynthesis protein D, gene mdoD (SF1786), UniProt Q83R85
  Location: Periplasm
  Function: Probably involved in the control of the structural glucose backbone of osmoregulated periplasmic glucans (OPGs).
Member: Glucans biosynthesis protein G, gene mdoG (SF1044), UniProt Q83RU3
  Location: Periplasm
  Function: Involved in the biosynthesis of osmoregulated periplasmic glucans (OPGs).
Member: Glucans biosynthesis glucosyltransferase H, gene mdoH (SF1045), UniProt P62519, EC 2.4.1.-
  Location: Cell inner membrane; Multi-pass membrane protein
  Function: Involved in the biosynthesis of osmoregulated periplasmic glucans (OPGs).
